yliM-ompX
Escherichia coli K-12 MG1655, RegulonDB 14.5

Location: 850332-850965, forward strand
Promoter sequences: the transcription start is the capital letter

Genes in order:
1. yliM (b4736): protein YliM
2. ompX (b0814): outer membrane protein X

Transcription units:
- yliM, ompX, from promoter yliMp (sigma70), start -123 from yliM, sequence atacccaatgctggttgagcatttgttgaaaaaattttcccccgttttgactaaaatgcgCcaggattgatggaatcatta; repressed by MicA, CyaR; ends at a mapped terminator. Strong evidence, PMID 18978044, 7836315.
- ompX, from promoter ompXp2, start -31 from ompX, sequence cccgttagacatcacaaatcgcgaagagtttcccattaatttttgatatatttaaaacttAggacttatttgaatcacatt; repressed by FNR, MicA, CyaR; ends at a mapped terminator. Strong evidence, PMID 18978044, 7836315, 17426813.
